corexit 9500
Fundulus heteroclitus, Comparative Toxicogenomics Database, MeSH C470995

Interactions in context:
- [Petroleum co-treated with corexit 9500] results in increased activity of CYP1A1 protein (PMID 16117127, 16678214)
